Protein: CLA4
Species: Saccharomyces cerevisiae S288C
Database: Gene Ontology annotations (SGD)
Regulator gene: S000005242, serine/threonine protein kinase CLA4

Targets (1):
- FUS2 (S000004845), Fus2p: target of protein serine/threonine kinase activity, direct assay, during or as part of mitotic cell cycle, PMID 22588722
